The Trans-Outer Membrane Electron Transfer Porin/Cytochrome Complex (ET-PCC) Family (TC 5.B.8)
============================================================

Transporter Classification Database family. Class 5: Transmembrane Electron Carriers; subclass 5.B: Transmembrane 1-electron transfer carriers. Superfamily: Transmembrane One Electron Transfer Cytochrome (TM-Cyt) Superfamily.

The tandem gene clusters orfR-ombB-omaB-omcB and orfS-ombC-omaC-omcC (encoding two Pcc complexes) of the extracellular metal-reducing bacterium Geobacter sulfurreducens PCA are responsible for trans-outer membrane electron transfer during extracellular reduction of Fe(III)-citrate and ferrihydrite [a poorly crystalline Fe(III) oxide] (Liu et al. 2015). Each gene cluster encodes a putative transcriptional factor (OrfR/OrfS), a porin-like outer-membrane protein (OmbB/OmbC), a periplasmic c-type cytochrome (c-Cyt, OmaB/OmaC) and an outer-membrane c-Cyt (OmcB/OmcC). Elimination of ombB, omaB and omcB in the presence of ombC-omaC-omcC had no impact on reduction of Fe(III)-citrate by G. sulfurreducens PCA. However, loss of ombB, omaB and omcB, in the absence of ombC-omaC-omcC severely impaired the ability to reduce Fe3+-citrate as well as ferrihydrite. Thus, there is an overlapping role of ombB-omaB-omcB and ombC-omaC-omcC in extracellular Fe3+ reduction. The absence of any protein subunit eliminates the function of the OmaB/OmbB/OmcB protein complex. OrfR regulates expression of this complex as a repressor (Leang and Lovley 2005), and OrfS is probably a similar transcriptional repressor (Liu et al. 2015).

The isolated Pcc protein complexes reconstituted in proteoliposomes transferred electrons from reduced methyl viologen across the lipid bilayer of liposomes to Fe3+-citrate and ferrihydrite (Liu et al. 2014). The pcc clusters were found in all eight sequenced Geobacter and 11 other bacterial genomes from six different phyla, demonstrating a widespread distribution of Pcc protein complexes in phylogenetically diverse bacteria.

The generalized reaction catalyzed by the Pcc complex is:

electron (e.g., in reduced cytochrome in the periplasm) + Fe3+-citrate or ferrihydrite (extracellular) → Fe2+ (extracellular)